Olfr1386 (MGI:MGI:3031220)
GO-CAM causal activity model. Organism: Mus musculus.

Annotated activities:
- Or2y1c acts causally upstream of or within G protein-coupled receptor signaling pathway [PMID 14611657]
- Or2y1c acts causally upstream of or within sensory perception of smell [PMID 14611657]
- Or2y1c has olfactory receptor activity [PMID 14611657]
Other statements:
- Or2y1c (located in membrane) [PMID 14611657]